The Nuclear Guanine Nucleotide Exchange Factors Ect2 and Net1 Regulate RhoB-Mediated Cell Death after DNA Damage
The Nuclear Guanine Nucleotide Exchange Factors Ect2 and Net1 Regulate RhoB-Mediated Cell Death after DNA Damage. Melissa C. Srougi, et al. PLoS One. 2011;6(2):e17108. PMC3044157, F6

IR-induced DNA damage activates members of the DNA damage-sensing machinery, which may directly or indirectly activate the nuclear GEFs Ect2 and Net1 to stimulate guanine nucleotide exchange upon RhoB. Activated RhoB leads to the downstream phosphorylation of JNK that triggers the induction of the pro-apoptotic protein Bim leading to cell death. Inhibition of either RhoB or Ect2 and Net1 activation through RNAi mutes this signaling pathway and results in cellular resistance to IR.

Possible Homo sapiens genes, matched automatically to the figure's text: NET1, ECT2, RHOB
